EC 4.3.2 (BRENDA)
BRENDA pathways: sphingosine metabolism
KEGG pathways: Sphingolipid metabolism
MetaCyc pathways: gliotoxin biosynthesis; sphingosine and sphingosine-1-phosphate metabolism; tetrahydromethanopterin biosynthesis; toyocamycin biosynthesis